# slc16
Organism: Homo sapiens
Source: Surfaceome, functional category of intercellular communication
Parent category: transporter

Members (7):
1. SLC16A1, SLC16A12, SLC16A4, SLC16A5, SLC16A6, SLC16A7, SLC16A8